Glycine biosynthesis in Thermococcus kodakarensis (strain ATCC BAA-918 / JCM 12380 / KOD1) (Pyrococcus kodakaraensis (strain KOD1))

Class: Amino-acid biosynthesis

Sub-pathway: glycine from L-serine
Step 1 of 1: Serine hydroxymethyltransferase, gene glyA (TK0528), UniProt Q5JF06, EC 2.1.2.-
  Cofactors: pyridoxal 5'-phosphate
  Location: Cytoplasm
  Function: Catalyzes the reversible interconversion of serine and glycine with a modified folate serving as the one-carbon carrier. Also exhibits a pteridine-independent aldolase activity toward beta-hydroxyamino acids, producing glycine and aldehydes, via a retro-aldol mechanism.
  Evidence for the pathway: by sequence model
